Regulon: RhaR regulon
Species: Bacillus halodurans C-125
Database: RegPrecise 3
Biological process: Rhamnose utilization
Effector: Rhamnulose-1-phosphate
Regulator family: DeoR
Regulator locus tag: BH1553
Regulog: RhaR - Bacillales
Regulator type: Transcription factor
Regulation mode: repressor
Size: 4 genes in 1 operons
Method: comparative genomics reconstruction; positions are relative to the first gene's start codon

Regulated operons:
- rhaEW-rhaB-rhaA-rhaR. Site: CAAAATAAAACAAAAATAA at -31 (score 3.9). Genes: rhaEW (BH1550): Rhamnulose-1-phosphate aldolase (EC 4.1.2.19) / lactaldehyde dehydrogenase (EC 1.2.1.22); rhaB (BH1551): Rhamnulokinase (EC 2.7.1.5); rhaA (BH1552): L-rhamnose isomerase (EC 5.3.1.14); rhaR (BH1553): Transcriptional regulator of rhamnose utilization, DeoR family.
